Organism: Homo sapiens

Regulation collected from pathway and interaction resources:
- GNA13 (Guanine nucleotide-binding protein subunit alpha-13) activates [this gene product] [CA1, Cui2007, HINT, HPRD, KEGG-MEDICUS, SIGNOR, SPIKE, Wang; PMID 9641916, 12681510, 14634662, 15735747, 20300064, 14607242, 9641915, 16189514]
- GNA12 (Guanine nucleotide-binding protein subunit alpha-12) activates [this gene product] [CA1, Cui2007, HINT, KEGG-MEDICUS, Wang; PMID 9641916, 14634662, 20300064]
- CD44 (CD44 antigen) activates [this gene product] [HPRD, KEGG, SPIKE; PMID 12748184, 16189514]
- JAK2 (Tyrosine-protein kinase JAK2) activates [this gene product] [PhosphoSite, REACH, SIGNOR, dbPTM, iPTMnet; PMID 20098430, 25981295]
- PRKCA (Protein kinase C alpha type) activates [this gene product] [HPRD, PhosphoPoint, PhosphoSite, SIGNOR; PMID 12754211, 32881857]
- Signalling regulators without a cited paper, each inhibits [this gene product]: ARHGEF6, ARHGEF7 [Wang]
- Signalling regulators without a cited paper, each acts on [this gene product]: ATR [iPTMnet]
- Signalling regulators without a cited paper, each activates [this gene product]: GNAQ, GNB1, GNGT1, GPR151, LPAR3, PPP1R14A [Wang]
- HOXA5 (Homeobox protein Hox-A5) induces transcription of [this gene product] [TRRUST, DoRothEA confidence D; PMID 17379095]
- HOXA9 (Homeobox protein Hox-A9) induces transcription of [this gene product] [TRRUST, DoRothEA confidence D; PMID 17379095]
- Phosphorylation at Ser240 by PRKCA [PhosphoSite, SIGNOR; PMID 32881857]
- Phosphorylation at Tyr738 by JAK2 [PhosphoSite, REACH, SIGNOR, dbPTM; PMID 20098430, 25981295]
- Phosphorylation at Tyr753 by JAK2 [PhosphoSite]
- Binding partners, no direction known: [this gene product] [HINT, HPRD; PMID 15665872, 14712228]; MAPK8IP1 [CA1, Cui2007, Wang; PMID 10574993]; SREBF2 [SPIKE; PMID 20936779]

Intercellular roles and location: intracellular
NetPath pathways: Tumor necrosis factor (TNF) alpha

Target: ARHGEF1
Identifier: Q92888
Protein name: Rho guanine nucleotide exchange factor 1